RHEA:82931: (3S)-hydroxy-(9Z-hexadecenoyl)-CoA + NAD(+) = 3-oxo-(9Z-hexadecenoyl)-CoA + NADH + H(+)

Left side:
- (3S)-hydroxy-(9Z-hexadecenoyl)-CoA [(3S,9Z)-3-hydroxyhexadecenoyl-CoA(4−)]: CHEBI:232641; formula C37H60N7O18P3S, charge -4; SMILES CCCCCC/C=C\CCCCC[C@H](O)CC(=O)SCCNC(=O)CCNC(=O)[C@H](O)C(C)(C)COP(=O)([O-])OP(=O)([O-])OC[C@H]1O[C@@H](n2cnc3c(N)ncnc32)[C@H](O)[C@@H]1OP(=O)([O-])[O-]
- NAD(+) [NAD(1−)]: CHEBI:57540; formula C21H26N7O14P2, charge -1; SMILES NC(=O)c1ccc[n+]([C@@H]2O[C@H](COP(=O)([O-])OP(=O)([O-])OC[C@H]3O[C@@H](n4cnc5c(N)ncnc54)[C@H](O)[C@@H]3O)[C@@H](O)[C@H]2O)c1
Right side:
- 3-oxo-(9Z-hexadecenoyl)-CoA [(Z)-3-oxohexadec-9-enoyl-CoA(4−)]: CHEBI:232642; formula C37H58N7O18P3S, charge -4; SMILES CCCCCC/C=C\CCCCCC(=O)CC(=O)SCCNC(=O)CCNC(=O)[C@H](O)C(C)(C)COP(=O)([O-])OP(=O)([O-])OC[C@H]1O[C@@H](n2cnc3c(N)ncnc32)[C@H](O)[C@@H]1OP(=O)([O-])[O-]
- NADH [NADH(2−)]: CHEBI:57945; formula C21H27N7O14P2, charge -2; SMILES NC(=O)C1=CN([C@@H]2O[C@H](COP(=O)([O-])OP(=O)([O-])OC[C@H]3O[C@@H](n4cnc5c(N)ncnc54)[C@H](O)[C@@H]3O)[C@@H](O)[C@H]2O)C=CC1
- H(+) [hydron]: CHEBI:15378; formula H, charge 1; SMILES [H+]
Reaction SMILES (left to right): CCCCCC/C=C\CCCCC[C@H](O)CC(=O)SCCNC(=O)CCNC(=O)[C@H](O)C(C)(C)COP(=O)([O-])OP(=O)([O-])OC[C@H]1O[C@@H](N2C=NC3=C2N=CN=C3N)[C@H](O)[C@@H]1OP(=O)([O-])[O-].NC(=O)C1=CC=C[N+]([C@@H]2O[C@H](COP(=O)([O-])OP(=O)([O-])OC[C@H]3O[C@@H](N4C=NC5=C4N=CN=C5N)[C@H](O)[C@@H]3O)[C@@H](O)[C@H]2O)=C1>>CCCCCC/C=C\CCCCCC(=O)CC(=O)SCCNC(=O)CCNC(=O)[C@H](O)C(C)(C)COP(=O)([O-])OP(=O)([O-])OC[C@H]1O[C@@H](N2C=NC3=C2N=CN=C3N)[C@H](O)[C@@H]1OP(=O)([O-])[O-].NC(=O)C1=CN([C@@H]2O[C@H](COP(=O)([O-])OP(=O)([O-])OC[C@H]3O[C@@H](N4C=NC5=C4N=CN=C5N)[C@H](O)[C@@H]3O)[C@@H](O)[C@H]2O)C=CC1.[H+]
Status: preliminary, chemically balanced.
Gene Ontology function: GO:0016509 long-chain (3S)-3-hydroxyacyl-CoA dehydrogenase (NAD+) activity
Comment: Inferred from experimental evidence in parent RHEA:52656.
Specific form of: a long-chain (3S)-3-hydroxy fatty acyl-CoA + NAD(+) = a long-chain 3-oxo-fatty acyl-CoA + NADH + H(+) (RHEA:52656)

Enzymes curated in Swiss-Prot (4 proteins, 4 organisms):
- Homo sapiens (Human): HADHA, Trifunctional enzyme subunit alpha, mitochondrial (P40939; physiological direction left-to-right; curator inference; PMID:1550553, PMID:38372965, PMID:8163672, PMID:8651282)
- Mus musculus (Mouse): Hadha, Trifunctional enzyme subunit alpha, mitochondrial (Q8BMS1; physiological direction left-to-right; by similarity)
- Rattus norvegicus (Rat): Hadha, Trifunctional enzyme subunit alpha, mitochondrial (Q64428; physiological direction left-to-right; by similarity)
- Sus scrofa (Pig): HADHA, Trifunctional enzyme subunit alpha, mitochondrial (Q29554; physiological direction left-to-right; by similarity)

Literature: PMID:26474213
